Ortholog: DEAD-box ATP-dependent RNA helicase 39
KEGG ortholog K29244
Symbol: RH39
EC: 5.6.2.7

[Genes in model organisms]
  Arabidopsis thaliana (thale cress): RH39
